Pathway: 7,8-dihydroneopterin triphosphate biosynthesis
Organism: Helicobacter pylori (strain J99 / ATCC 700824) (Campylobacter pylori J99)

Class: Cofactor biosynthesis

Sub-pathway: 7,8-dihydroneopterin triphosphate from GTP
Step 1 of 1: GTP cyclohydrolase 1, gene folE (jhp_0863), UniProt Q9ZKS2, EC 3.5.4.16
  GTP + H2O = 7,8-dihydroneopterin 3'-triphosphate + formate + H(+) [RHEA:17473]
